KDM5B: innate immunity interactions
Curated in InnateDB. Organism: Homo sapiens.

Complex of 3 interactors (physical association). anti bait coimmunoprecipitation, epithelial cell, breast adenocarcinoma cell line, PMID 24619877
EED interacts with KDM5B (physical association). anti bait coimmunoprecipitation, epithelial cell, breast adenocarcinoma cell line, PMID 24619877
KDM5B interacts with ELAVL1 (physical association; KDM5B rna). anti bait coimmunoprecipitation, epithelial cell, cervical cancer cell line, PMID 19322201
KDM5B interacts with HOXA1 (physical association; HOXA1 dna). chromatin immunoprecipitation assay, epithelial cell, breast adenocarcinoma cell line, PMID 24619877
KDM5B interacts with HOXA5 (physical association; HOXA5 dna). chromatin immunoprecipitation assay, epithelial cell, breast adenocarcinoma cell line, PMID 24619877
KDM5B interacts with MYT1 (physical association; MYT1 dna). chromatin immunoprecipitation assay, epithelial cell, breast adenocarcinoma cell line, PMID 24619877
KDM5B interacts with RARB (physical association; RARB dna). chromatin immunoprecipitation assay, epithelial cell, breast adenocarcinoma cell line, PMID 24619877